Pathway figure: Molecular Mechanisms of Cadmium-Induced Apoptosis in Fish Cells: A Review
Paper: Molecular Mechanisms of Cadmium-Induced Apoptosis in Fish Cells: A Review. Yun Dai, et al. Int J Mol Sci. 2026 May;27(9). PMC13164251, F6

Caption: Schematic diagram of the cadmium (Cd2+)-mediated mitochondrial apoptotic pathway
